3-methoxytyramine + reduced [NADPH--hemoprotein reductase] + O2 = 3,4-dihydroxy-5-methoxyphenethylamine + oxidized [NADPH--hemoprotein reductase] + H2O + H(+)
Rhea reaction RHEA:80967

Left side:
- 3-methoxytyramine [3-methoxytyraminium]: CHEBI:192089; formula C9H14NO2, charge 1; SMILES COc1cc(CC[NH3+])ccc1O
- reduced [NADPH--hemoprotein reductase]: GENERIC:11964; reactive part FMNH2 (CHEBI:57618)
- O2 [dioxygen]: CHEBI:15379; formula O2, charge 0; SMILES O=O
Right side:
- 3,4-dihydroxy-5-methoxyphenethylamine [3,4-dihydroxy-5-methoxyphenethylaminium]: CHEBI:231763; formula C9H14NO3, charge 1; SMILES COc1cc(CC[NH3+])cc(O)c1O
- oxidized [NADPH--hemoprotein reductase]: GENERIC:11965; reactive part FMN (CHEBI:58210)
- H2O [water]: CHEBI:15377; formula H2O, charge 0; SMILES O
- H(+) [hydron]: CHEBI:15378; formula H, charge 1; SMILES [H+]
Reaction SMILES (left to right): COC1=CC(CC[NH3+])=CC=C1O.CC1=C(C)C=C2C(=C1)NC1=C(NC(=O)NC1=O)N2C[C@H](O)[C@H](O)[C@H](O)COP(=O)([O-])[O-].O=O>>COC1=CC(CC[NH3+])=CC(O)=C1O.CC1=C(C)C=C2C(=C1)/N=C1/C(=O)[N-]C(=O)N=C1N2C[C@H](O)[C@H](O)[C@H](O)COP(=O)([O-])[O-].[H]O[H].[H+]
Status: approved, chemically balanced.

Enzymes curated in Swiss-Prot (1 proteins, 1 organisms):
- Lophophora williamsii (Peyote) (Echinocactus williamsii): CYP76AD131, Cytochrome P450 monooxygenase 76AD131 (P0DXJ6; physiological direction left-to-right; experimental; PMID:38835170)

Literature: PMID:38835170
